Candidate Homo sapiens genes, from OCR of the figure and alias matching: MYD88, TOLLIP, ECSIT, TRAF6, TAB2, TAB1
Candidate Mus musculus genes, from OCR of the figure and alias matching: ap, Myd88, Tollip, Ecsit, Traf6, Tab2, Tab1, Apk

Caption: Expression patterns of genes in IL-1 Signaling Pathway upon EI24 silencing.
Paper: EI24 Inhibits Cell Proliferation and Drug Resistance of Esophageal Squamous Cell Carcinoma. Lili Duan, et al. Front Oncol. 2020;10:1570. PMC7471874, F11
Pathway figure: Expression patterns of genes in IL-1 Signaling Pathway upon EI24 silencing
